Class: enzyme

Ligands:
- AMG28 (inhibitor, inhibition; pIC50 7.7; human; PMID 36111834)
- compound 18 [PMID: 20873740] (inhibitor, inhibition; pIC50 6.4; human; PMID 20873740)

Target: TAO kinase 1
Family: TAO subfamily
Genes: human TAOK1; mouse Taok1; rat Taok1